tetratricopeptide repeat protein 34
KEGG ortholog K24947
Symbol: TTC34

[Functional classification]
- KEGG Orthology (KO) > Brite Hierarchies > Protein families: signaling and cellular processes > Domain-containing proteins not elsewhere classified
- Domain-containing proteins not elsewhere classified > Other domain-containing proteins > Tetratricopeptide repeat-containing proteins

[Genes in model organisms]
- Homo sapiens (human): TTC34
- Mus musculus (house mouse): Ttc34
- Rattus norvegicus (rat): Ttc34
- Danio rerio (zebrafish): ttc34
